ADD1 (Homo sapiens): relations recorded in PhosphoSitePlus

ADD1 has its phosphorylation controlled by CDK1 [PMID 15822905, 17287340, 18088087, 18510355, 18669648, 19276368 and 36 more]; CDK5 [PMID 20068231, 21406692, 21712546, 21857030, 22424773, 22617229 and 7 more]; CHEK1 [PMID 8810272, 9679146, 10823823, 12743105, 15611095, 15910744 and 47 more]; MAPK1 [PMID 15302935, 15822905, 17287340, 18088087, 18452278, 18491316 and 51 more]; PRKACA [PMID 8810272, 9679146, 10823823, 12743105, 15611095, 15910744 and 47 more]; PRKCA [PMID 8810272, 9679146, 10823823, 12743105, 15611095, 15910744 and 47 more]; PRKCD [PMID 8810272, 9679146, 10823823, 12743105, 15611095, 15910744 and 47 more]; PRKCZ [PMID 8810272, 9679146, 10823823, 12743105, 15611095, 15910744 and 47 more]; ROCK1 [PMID 10209029, 10579722, 15910744, 24668294, 25954875].